Caption: Integrated pathways of differentially accumulated metabolites (DAMs) and differentially expressed genes (DEGs) involved in flavonoid biosynthesis. The pathway was reconstructed based on k00941, k00942, k00943, and k00944 in the KEGG database. Red and blue colors denote upregulated and downregulated genes, respectively. The red and green colors represent high and low relative contents of flavonoids, respectively. Key genes include PAL (phenylalanine ammonia-lyase), 4CL (4-coumarate CoA ligase), DFR (flavanone 4-reductase), CHS (chalcone synthase), FLS (flavonol synthase), F3H (flavanone 3-dioxygenase), CHI (chalcone-flavonone isomerase), anthocyanidin 3-O-glucosyltransferase, LAR (leucoanthocyanidin reductase), C4H (trans-cinnamate 4-monooxygenase), and F3′H (flavonoid 3′-hydroxylase), ANS (anthocyanidin synthase), F3′5′H (flavonoid 3′,5′-hydroxylase), and anthocyanidin 3-O-glucosyltransferase
Paper: Transcriptome and Metabolome Analyses of Flavonoid Biosynthesis During Berry Development of Muscadine Grape (Vitis rotundifolia Michx). Qiaofeng Yang, et al. Plants (Basel). 2025 Jul;14(13). PMC12252241, F8
Pathway figure: Integrated pathways of differentially accumulated metabolites (DAMs) and differentially expressed genes (DEGs) involved in flavonoid biosynthesis
